Mangifera indica extract
Rattus norvegicus, Comparative Toxicogenomics Database, MeSH C501277

Mangifera indica extract results in decreased activity of protein:
- Cyp1a2 (PMID 18053976)

Mangifera indica extract results in increased activity of protein:
- Cyp2b1 (PMID 18053976)

Interactions in context:
- Mangifera indica extract inhibits the reaction [IL1B protein results in increased expression of NOS2 mRNA] (PMID 15381052)
- Mangifera indica extract inhibits the reaction [IL1B protein results in increased expression of PTGS2 mRNA] (PMID 15381052)

Effects on cell and tissue processes:
- Mangifera indica extract inhibits the reaction [tert-Butylhydroperoxide affects glutathione metabolic process], in Hepatocytes, Cells, Cultured (PMID 18502604)
- Mangifera indica extract results in increased iron ion transport, in Liver (PMID 18243014)
- Mangifera indica extract inhibits the reaction [tert-Butylhydroperoxide results in increased lipid oxidation], in Hepatocytes, Cells, Cultured (PMID 18502604)
- Mangifera indica extract inhibits the reaction [tert-Butylhydroperoxide results in increased membrane lipid catabolic process], in Hepatocytes, Cells, Cultured (PMID 18502604)
- Mangifera indica extract inhibits the reaction [Iron-Dextran Complex results in increased stress response to metal ion], in Liver (PMID 18243014)
